Cdk5r1 (MGI:MGI:101764)
GO-CAM causal activity model. Organism: Mus musculus.

Annotated activities:
- Cdk5r1 has cyclin-dependent protein serine/threonine kinase activator activity [PMID 11517264]
- Cdk5r1 has cytoskeletal protein binding [PMID 12496365]
- Cdk5r1 acts causally upstream of or within G1 to G0 transition involved in cell differentiation [PMID 21566658]
- Cdk5r1 acts causally upstream of or within positive regulation of protein kinase activity [PMID 11517264]
- Cdk5r1 acts causally upstream of or within layer formation in cerebral cortex [PMID 11517264]
- Cdk5r1 acts causally upstream of or within superior olivary nucleus maturation [PMID 11517264]
- Cdk5r1 acts causally upstream of or within cerebellum development [PMID 11226314]
- Cdk5r1 acts causally upstream of or within serine phosphorylation of STAT protein [PMID 15096606]
- Cdk5r1 acts causally upstream of or within hippocampus development [PMID 11517264]
- Cdk5r1 acts causally upstream of or within neuron migration [PMID 11226314]
- Cdk5r1 acts causally upstream of or within positive regulation of protein targeting to membrane [PMID 18054859]
- Cdk5r1 has protein binding; input Grin2b [PMID 17529984]
- Cdk5r1 has protein binding; input Cask [PMID 18054859]
- Cdk5r1 has protein binding; input Stat3 [PMID 15096606]
- Cdk5r1 has protein binding; input Cdk5 [PMID 17591690]
- Cdk5r1 has protein binding; input Suds3 [PMID 15489224]
Other statements:
- Cdk5r1 (located in cytoplasm) [PMID 15123626]
- Cdk5r1 (located in nucleus) [PMID 17591690]